Medetomidine
KEGG drug group DG01320

## Class
- Cardiovascular agent
- DG01456  Adrenergic receptor agonist
- DG01450  alpha-Adrenergic receptor agonist
- DG01449  alpha2-Adrenergic receptor agonist

## Members
- D08165  Medetomidine (INN)
- D04883  Medetomidine hydrochloride (USAN)
